Brain amyloid-beta (Aβ) accumulation, increased leads to Hyperphosphorylation of Tau
Key event relationship 3842, AOP-Wiki
Upstream event: Brain amyloid-beta (Aβ) accumulation, increased
Downstream event: Hyperphosphorylation of Tau

Part of:
- Inhibition of brain insulin-degrading enzyme (IDE) leads to cognitive decline (adult) (AOP 652)